Streptomycin biosynthesis; rn01110 Biosynthesis of secondary metabolites in Acinetobacter baumannii ATCC 19606 = CIP 70.34 = JCM 6841
Subsystem of Curated model of A. baumannii ATCC 19606 (BioModels MODEL2406250008), a genome-scale metabolic model of Acinetobacter baumannii ATCC 19606 = CIP 70.34 = JCM 6841. It holds 1 reaction and 1 gene.

1. L-Arginine:L-arginine antiporter (R964), EC 2.1.4.2
   External L-Arginine [extracellular] + L-Ornithine [cytoplasm] ⇌ L-Arginine [cytoplasm] + External L-Ornithine [extracellular]
   Genes: PROKKA_00185